Protein complexes predicted from mass spectrometry experiments, hu.MAP 3.0, confidence level 4 of 6 (1 is the highest)
Organism: Homo sapiens
Each line gives the genes, then the name.

OR10H2, SLC43A1, IL10RB, ANO10 -> Complex 09370.1
RO60, KLRC1, ACSL1, PEX3, BDH1, ATM, FASTKD1, LPCAT4, RUSF1, TFB2M, ITM2C, PISD -> Complex 09371.1
WIZ, THOP1, MIER2, CDYL2, XAGE3, XAGE2, ZNF462, EHMT2, ZNF644, EHMT1, Q9UEU5 -> Complex 09372.1
VAV1, PLBD1, CABS1 -> Complex 09373.1
CCSER2, ANKRD26, CEP164 -> Complex 09374.1
VAPB, ACBD5, RMDN2, SGPP1, PITPNM2, SLC39A8 -> Complex 09375.1
PABPC1L, GSPT2, MKRN2, PAIP2B -> Complex 09376.1
CREB3, CREB3L3, CREB3L2, CREB3L4 -> Complex 09377.1
XRN1, SARS2, USP15 -> Complex 09378.1
CAND2, MTOR, XPO6 -> Complex 09379.1
RPL5, FAU, SURF2 -> Complex 09380.1
NEUROG1, RBM42, SLC35B3 -> Complex 09381.1
EIF4E2, GIGYF1, TARS1, GIGYF2, EIF4ENIF1 -> Complex 09382.1
GIGYF1, PRRC2A, G3BP1, CAPRIN1, GIGYF2 -> Complex 09383.1
CREB3, CREB3L3, CREB3L2, CREB3L4, CREB3L1 -> Complex 09384.1
LIMS1, PXN, ILK, RSU1, LIMS2, PARVG, PARVB, PARVA -> Complex 09385.1
CYP26A1, POPDC1, KCNS3, KCNQ5, SUCO, TAOK2 -> Complex 09386.1
PPM1G, H3-7, MACROH2A2 -> Complex 09387.1
EVPLL, HTR2C, SLC35F1 -> Complex 09388.1
CELA3B, CELA3A, SERPINB1 -> Complex 09389.1
SRP54, NSUN4, MYEF2 -> Complex 09390.1
MATN2, APOC3, ITIH1, THBS4, ADSS1 -> Complex 09391.1
ODF1, NIF3L1 -> Complex 09392.1
SPIN4, SPIN3, YRDC, SPIN2B, SPINDOC, XPNPEP1, RPS6KB2, SPIN1 -> Complex 09393.1
UPK1A, IMPA2, AGA, PCP4, ARSF, GPLD1, GDPD3, NLRX1, NT5C1A -> Complex 09394.1
ZNF646, ZBTB24, THAP12, ZKSCAN8, ZNF845, TSPYL1 -> Complex 09395.1
PLA2G10, TDP2, G6PD, SPIDR, ZSWIM7, GSTCD, LMF2 -> Complex 09396.1
NT5E, SLC16A2, SLC41A1, ADIPOR1 -> Complex 09397.1
HLA-DRB1, HLA-DQB1, HLA-A, HLA-C, HLA-E, HLA-G, M6PR, HLA-F, DGCR2, OGFOD3, CNNM3, GPX8, SCARB1, NCSTN, MR1, LMF1, TMEM106C, TMEM106B, CDC50A, DNAJC16 -> Complex 09398.1
CD40, EIF2B5, GBF1, SAAL1, C3orf18 -> Complex 09399.1
IDH1, PGD, ARHGDIA, USP14 -> Complex 09400.1
CHM, CHML, RABGGTA, RAB7B, RAB17, RAB9B -> Complex 09401.1
PER1, CSNK1E, FAM110C -> Complex 09402.1
SYNJ1, SPAG6, AP2A2, AP2A1, EPS15, AP2S1, AP1S1, AP2B1, FCHO2, AP1B1, CLINT1, RALBP1, ITSN1, AAK1, AAGAB, ARFGAP1, NECAP1, REPS2, STON2, AP2M1, REPS1, SGIP1, CCDC32, NECAP2, ITSN2, EPS15L1 -> Complex 09403.1
RNASEH2A, ANKRD26, CEP164 -> Complex 09404.1
LUM, LGALS9B, ANO1 -> Complex 09405.1
EIF2B5, DNAJC14, C3orf18 -> Complex 09406.1
ETV6, TRAF3, ETV7 -> Complex 09407.1
ATP5MJ, FARSB, AASS, FARSA -> Complex 09408.1
FUS, TAF15, KLHL8 -> Complex 09409.1
